Interlinked coherent and incoherent type 1 feed-forward loops (FFLs) in ETI-responsive specialized metabolism
Hierarchical and Dynamic Regulation of Defense-Responsive Specialized Metabolism by WRKY and MYB Transcription Factors. Brenden Barco, et al. Front Plant Sci. 2019;10:1775. PMC7005594, F8

Interlinked coherent and incoherent type 1 feed-forward loops (FFLs) in ETI-responsive specialized metabolism. (A–B) Three FFLs identified in this study form a composite hierarchical network motif (A) that is likely responsible for the expression dynamics and metabolic flux changes through the camalexin and 4OH-ICN pathways (B). Blue and red directed lines indicate activating and inhibitory direct (solid) and indirect (dashed) interactions, respectively, between TFs (orange and blue circles in A, rectangles in B) and pathway genes (purple circles in A, arrows in B).
